GRIN1 (Homo sapiens): relations recorded in PhosphoSitePlus

GRIN1 has its phosphorylation controlled by NEK6 [PMID 12023960]; SRC [PMID 21113815].
GRIN1 has its state changed by SRC [PMID 9005855, 21113815, 21441918, 25330739].